SiNPs on miRNA-pathway signal-net in C
Comprehensive Analysis of SiNPs on the Genome-Wide Transcriptional Changes in Caenorhabditis elegans. Shuang Liang, et al. Int J Nanomedicine. 2020;15:5227-5237. PMC7399461, Figure 5

Effects of SiNPs on miRNA-pathway signal-net in C. elegans. Red color indicates upregulation and blue color indicates downregulation of genes expression or signaling pathway.

Automatic matches of the figure's words to Homo sapiens gene names (unchecked): THRA, FOXO6, FOXO1, FOXO3, FOXO4, MTOR, MAPK14, MAPK3, MAPK8, MAPK11, MAPK13, MAPK12, MAPK1, MAPK9, MAPK10
